Variant: MYO5A mutation
KEGG variant 4644v1, Homo sapiens
Type: Loss of function
Gene: MYO5A  unconventional myosin-Va isoform 1

Variations:
  mutations; OmimVar: 160777

Networks:
  Cytoskeleton in neurons (nt06541)

Diseases:
  Griscelli syndrome (H02022)

References:
  Muller T et al. MYO5B mutations cause microvillus inclusion disease and disrupt epithelial cell polarity. Nat Genet 40:1163-5 (2008) doi:10.1038/ng.225
  Van Gele M et al. Griscelli syndrome: a model system to study vesicular trafficking. Pigment Cell Melanoma Res 22:268-82 (2009) doi:10.1111/j.1755-148X.2009.00558.x
